Stromelysin-1 (gene MMP3, UniProt P08254, HMDBP02592, locus 11q22.3); also called MMP-3, Matrix metalloproteinase-3, SL-1, Transin-1

Organism: Homo sapiens
EC: 3.4.24.17
Location: Secreted; extracellular space; extracellular matrix (Probable)
General function: Involved in metalloendopeptidase activity
Specific function: Can degrade fibronectin, laminin, gelatins of type I, III, IV, and V; collagens III, IV, X, and IX, and cartilage proteoglycans. Activates procollagenase
Domains: Hemopexin (PF00045), Peptidase_M10 (PF00413), PG_binding_1 (PF01471)

Associated metabolites
Calcium; Simvastatin; Marimastat (PMID 11752352)

Gene Ontology
Component: extracellular matrix; extracellular region part
Function: ion binding; metallopeptidase activity; peptidase activity, acting on l-amino acid peptides; peptidase activity; endopeptidase activity; metalloendopeptidase activity; cation binding; metal ion binding; binding; catalytic activity; hydrolase activity; transition metal ion binding; zinc ion binding; calcium ion binding
Process: protein metabolic process; proteolysis; metabolic process; macromolecule metabolic process

References
PMID 14702039, PMID 15489334, PMID 9288970, PMID 3030290, PMID 3360803, PMID 3477804, PMID 2383557, PMID 7656014, PMID 9827994, PMID 8535233, PMID 8740360, PMID 9083493, PMID 9792098, PMID 10543949, PMID 10422833, PMID 9760240